Weighted Gene Co-Expression Network Analysis and Treatment Strategies of Tumor Recurrence-Associated Hub Genes in Lung Adenocarcinoma
Weighted Gene Co-Expression Network Analysis and Treatment Strategies of Tumor Recurrence-Associated Hub Genes in Lung Adenocarcinoma. Zhengze Shen, et al. Front Genet. 2021;12:756235. PMC8636777, F4

Kyoto Encyclopedia of Genes and Genomes (KEGG) pathway enrichment analyses. Genes in three modules (marked in red) could only be enriched in Tight Junction signaling pathway.

Candidate Homo sapiens genes, from OCR of the figure and alias matching: POPDC1, CFTR, CDC42, C2, PALS1, VASP, SYNPO, RAG1, DLG2, AN, MKX, RHO, RAB13, REL, GATA4
Candidate Mus musculus genes, from OCR of the figure and alias matching: Popdc1, Cftr, Cdc42, C2, Par3, tp, Pals1, Vasp, Synpo, ac, Rag1, Ba1, Dlg2, Mkx, Rho, Rab13, Rel, Gata4, Od
